Mtor
Mus musculus, iPTMnet

Note: the organism is that of the substrates

Substrates (phosphorylation sites) (3):
- Eif4ebp1 (eukaryotic translation initiation factor 4E binding protein 1): T35 (SIGNOR); T44 (SIGNOR); PMID 20670887
- Mtor (mechanistic target of rapamycin kinase): S2481 (SIGNOR); PMID 20022946
- Rps6kb1 (ribosomal protein S6 kinase B1): S394 (SIGNOR); S434 (SIGNOR); T412 (SIGNOR); PMID 12782654, 17510057
